# Mannose-1-phosphate guanyltransferase beta (GMPPB, UniProt Q9Y5P6)

Organism: Homo sapiens
EC: 2.7.7.13

## Reactions catalysed
Guanosine triphosphate + D-Mannose 1-phosphate => Guanosine diphosphate mannose + Pyrophosphate